SynGO synapse annotation of S1pr1
Organism: Mus musculus
Type: Gene Ontology causal activity model
Rationale: Figure 1: S1PR1 was detected in synaptosomal biochemical fractions prepared from mouse cortex, with slight enrichment in the synaptosome-subfraction that excludes the active zone (membrane).. Experimental description: M&M: "Synaptosomal fractionation was modified from Morato et al. [37]. Briefly, the mouse cortex was homogenized in 1 mL of isolation buffer ..." antibody: Rabbit anti-S1PR1, 1:1000 (WB)/1:500 (IFn)/1:200 (IFs), Thermofisher (PA1-40,000)

Annotated activities:
1. activity of S1pr1 [PMID 35781853]
   occurs in: presynapse (part of cerebral cortex) [PMID 35781853]

Gene products: S1pr1